CEP72: pathway-derived functional interactions
Reactome functional interaction network. Organism: Homo sapiens.

CEP72 acts on [catalysis] RAB8A.
CEP72 is acted on by [activation] SEPTIN2.
CEP72 is acted on by [catalysis, same complex, shared input] PLK1.
CEP72 is functionally linked, without direction, to [same complex, shared input] AHI1, AJUBA, B9D1, B9D2, BORA, C2CD3, CC2D2A, CEP164, CEP83, CEP89, FBF1, HMMR, MARK4, MKS1, MZT1, MZT2A, MZT2B, NEDD1, NME7, NPHP1, NPHP4, NUMA1, RAB11A, RAB3IP, RPGRIP1L, SCLT1, TCTN1, TCTN2, TCTN3, TMEM216, TMEM67, TPX2, TTBK2, TUBG1, TUBG2, TUBGCP2, TUBGCP3, TUBGCP4, TUBGCP5, TUBGCP6.
CEP72 is functionally linked, without direction, to [same complex] ACTR1A, AKAP9, ALMS1, AURKA, CCP110, CDK1, CDK5RAP2, CEP131, CEP135, CEP152, CEP162, CEP192, CEP250, CEP290, CEP41, CEP43, CEP57, CEP63, CEP70, CEP76, CEP78, CEP97, CETN2, CKAP5, CLASP1, CNTRL, CPAP, CSNK1D, CSNK1E, DCTN1, DCTN2, DCTN3, DYNC1H1, DYNC1I2, DYNLL1, HAUS1, HAUS2, HAUS3, HAUS4, HAUS5, HAUS6, HAUS7, HAUS8, HSP90AA1, IQCB1, KIF24, MAPRE1, NDE1, NEK2, NINL, ODF2, OFD1, PAFAH1B1, PCM1, PCNT, PLK4, PPP2R1A, PRKACA, PRKAR2B, SDCCAG8, SFI1, SSNA1, TUBA1A, TUBA4A, TUBB, TUBB4A, TUBB4B, YWHAE, YWHAG.